Potential therapeutic role of MSCs and EVs in treating CKD
The Role of Mesenchymal Stem Cells in Treating Diabetic Kidney Disease: Immunomodulatory Effects and Kidney Regeneration. Po-Jen Hsiao, et al. Int J Med Sci. 2025;22(7). PMC11905258, F6

The potential therapeutic role of MSCs and EVs in treating CKD. Abbreviation: VEGF, Vascular Endothelial Growth Factor; HGF, Hepatocyte Growth Factor; TSG6, Tumor Necrosis Factor-Stimulated Gene 6; TGF-B, Transforming Growth Factor Beta (already listed in the previous response); MAPK, Mitogen-Activated Protein Kinases; PI3K/Akt, Phosphoinositide 3-Kinases/Protein Kinase B; JAK/STAT, Janus Kinase/Signal Transducer and Activator of Transcription; Notch, Notch Signaling Pathway. MMP3, Matrix Metallopeptidase 3; TIMP1, Tissue Inhibitor of Metalloproteinases 1; FasL, Fas Ligand; Smad2, Phosphorylated Smad2; Smad3, Phosphorylated Smad3; p38MAPK, Phosphorylated p38 Mitogen-Activated Protein Kinases; NF-Kb, Nuclear Factor Kappa-light-chain-enhancer of activated B cells; ROS, Reactive Oxygen Species; TGF-B, Transforming Growth Factor Beta; a-SMA, Alpha-Smooth Muscle Actin; TNF-a, Tumor Necrosis Factor Alpha; MMP-9, Matrix Metallopeptidase 9; IL-6, Interleukin 6; IL-18, Interleukin 18; PAI-1, Plasminogen Activator Inhibitor-1; ICAM-1, Intercellular Adhesion Molecule 1; PCNA, Proliferating Cell Nuclear Antigen; CCL-2, C-C Motif Chemokine Ligand 2; CCL-5, C-C Motif Chemokine Ligand 5

Text mining of the figure suggests these Homo sapiens genes: HGF, CD1C, MSC, CDH1, MMP3, TIMP1, SMAD2, SMAD3, MMP9, TNF, ICAM1, CCL2, PCNA, CCL5
